MNXR137247: D-3-hydroxyacyl-CoA dehydrogenase

Reaction: NADH (MNXM10) + 3-keto-C16-CoA (MNXM6820) = 3-hydroxy-C16-CoA (MNXM6805) + NAD(+) (MNXM8)
Not balanced or not checked.
Compounds:
- NADH (MNXM10; chebi:57945), C21H27N7O14P2, charge -2, SMILES NC(=O)C1=CN([C@@H]2O[C@H](COP(=O)([O-])OP(=O)([O-])OC[C@H]3O[C@@H](N4C=NC5=C4N=CN=C5N)[C@H](O)[C@@H]3O)[C@@H](O)[C@H]2O)C=CC1
- 3-keto-C16-CoA (MNXM6820; seedM:cpd16782)
- 3-hydroxy-C16-CoA (MNXM6805; seedM:cpd16770)
- NAD(+) (MNXM8; chebi:57540), C21H26N7O14P2, charge -1, SMILES NC(=O)C1=CC=C[N+]([C@@H]2O[C@H](COP(=O)([O-])OP(=O)([O-])OC[C@H]3O[C@@H](N4C=NC5=C4N=CN=C5N)[C@H](O)[C@@H]3O)[C@@H](O)[C@H]2O)=C1

The same reaction in each source database:
- ModelSEED rxn12966 (D-3-hydroxyacyl-CoA dehydrogenase; FOX2_2): NAD + 3-hydroxy-C16-CoA = NADH + H+ + 3-keto-C16-CoA
